Timolol
Homo sapiens, Comparative Toxicogenomics Database, MeSH D013999

Interactions in context:
- Timolol binds to and results in decreased activity of ADRB1 protein (PMID 11436944)
- Timolol inhibits the reaction [[CGP 12177 binds to ADRB1 protein] which results in increased abundance of Cyclic AMP] (PMID 15060759)
- [Timolol binds to ADRB2 protein] which results in decreased abundance of Cyclic AMP (PMID 17925438)
- Timolol binds to and results in decreased activity of ADRB2 protein (PMID 11436944)
- CYP2D6 gene SNP affects the susceptibility to Timolol (PMID 19284319, 20925579)
- RGS3 protein affects the reaction [[Timolol co-treated with Phenylephrine] results in increased phosphorylation of and results in increased activity of MAPK1 protein] (PMID 18977218)
- RGS4 protein affects the reaction [[Timolol co-treated with Phenylephrine] results in increased phosphorylation of and results in increased activity of MAPK1 protein] (PMID 18977218)
- [Timolol co-treated with Phenylephrine] results in increased phosphorylation of and results in increased activity of MAPK1 protein (PMID 18977218)
- RGS3 protein affects the reaction [[Timolol co-treated with Phenylephrine] results in increased phosphorylation of and results in increased activity of MAPK3 protein] (PMID 18977218)
- RGS4 protein affects the reaction [[Timolol co-treated with Phenylephrine] results in increased phosphorylation of and results in increased activity of MAPK3 protein] (PMID 18977218)
- [Timolol co-treated with Phenylephrine] results in increased phosphorylation of and results in increased activity of MAPK3 protein (PMID 18977218)

Effects on cell and tissue processes:
- 1-(2-(3-(4-methoxyphenyl)propoxy)-4-methoxyphenylethyl)-1H-imidazole inhibits the reaction [Timolol results in increased calcium ion import], in Prostate, Cell Line, Tumor (PMID 30394170)
- 1,2-bis(2-aminophenoxy)ethane N,N,N',N'-tetraacetic acid acetoxymethyl ester inhibits the reaction [Timolol results in increased calcium ion import], in Prostate, Cell Line, Tumor (PMID 30394170)
- [1-(6-((3-methoxyestra-1,3,5(10)-trien-17-yl)amino)hexyl)-1H-pyrrole-2,5-dione co-treated with Adenosine Triphosphate] inhibits the reaction [Timolol results in increased calcium ion import], in Prostate, Cell Line, Tumor (PMID 30394170)
- bisindolylmaleimide I inhibits the reaction [Timolol results in increased calcium ion import], in Prostate, Cell Line, Tumor (PMID 30394170)
- Econazole inhibits the reaction [Timolol results in increased calcium ion import], in Prostate, Cell Line, Tumor (PMID 30394170)
- Nifedipine inhibits the reaction [Timolol results in increased calcium ion import], in Prostate, Cell Line, Tumor (PMID 30394170)
- Tetradecanoylphorbol Acetate inhibits the reaction [Timolol results in increased calcium ion import], in Prostate, Cell Line, Tumor (PMID 30394170)
- Thapsigargin inhibits the reaction [Timolol results in increased calcium ion import], in Prostate, Cell Line, Tumor (PMID 30394170)
- Timolol results in increased calcium ion import, in Prostate, Cell Line, Tumor (PMID 30394170)
- [Timolol co-treated with Tretinoin] results in increased cell death, in Lung, Cell Line, Tumor (PMID 26498558)
- Timolol promotes the reaction [1-Methyl-4-phenylpyridinium results in increased cell death], in Nervous System, Cell Line, Tumor (PMID 20345925)
- Timolol results in increased cell death, in Prostate, Cell Line, Tumor (PMID 30394170)
- Timolol inhibits the reaction [Zymosan results in increased complement activation], in Serum (PMID 14562177)
- Timolol results in decreased regulation of blood pressure, in Cardiovascular System (PMID 6266030, 7037661, 9625541)
- Timolol results in decreased regulation of blood pressure, in Blood Vessels (PMID 6125096)
- Quinidine promotes the reaction [Timolol inhibits the reaction [Isoproterenol results in increased regulation of heart rate]], in Heart (PMID 1846331)
- [Timolol co-treated with Caffeine] results in decreased regulation of heart rate, in Cardiovascular System (PMID 8363291)
- Timolol inhibits the reaction [Isoproterenol results in increased regulation of heart rate], in Heart (PMID 1846331)
- Timolol results in decreased regulation of heart rate, in Heart (PMID 11704023, 41449, 6125096)
- Timolol results in decreased regulation of heart rate, in Cardiovascular System (PMID 12908569, 8363291)
